RutR regulon
Klebsiella pneumoniae subsp. pneumoniae MGH 78578, RegPrecise 3

Biological process: Pyrimidine utilization
Effector: Uracil
Regulator family: TetR
Regulator locus tag: KPN_01039
Regulog: RutR - Enterobacteriales
Regulator type: Transcription factor
Regulation mode: repressor
Size: 10 genes in 3 operons
Method: comparative genomics reconstruction; positions are relative to the first gene's start codon

Regulated operons:
- rutR. Site: AGTGGACTGGATGGTCAAAA at -123 (score 4.2). Genes: rutR (KPN_01039): Transcriptional regulator RutR of pyrimidine catabolism, TetR family.
- rutA-rutB-rutC-rutD-rutE-rutF-rutG. Site: TTTTGACCATCCAGTCCACT at -181 (score 6). Genes: rutA (KPN_01038): Pyrimidine oxygenase; rutB (KPN_01037): Peroxyureidoacrylate / ureidoacrylate amido hydrolase; rutC (KPN_01036): Aminoacrylate peracid reductase; rutD (KPN_01035): Aminoacrylate hydrolase; rutE (KPN_01034): 3-hydroxy propionic acid dehydrogenase; rutF (KPN_01033): Flavin reductase; rutG (KPN_01032): Uracil permease.
- carA-carB. Site: TTTTGACCATCTGGTCCACT at -267 (score 6.4). Genes: carA (KPN_00040): Carbamoyl-phosphate synthase small chain (EC 6.3.5.5); carB (KPN_00041): Carbamoyl-phosphate synthase large chain (EC 6.3.5.5).
